# GDF1
Organism: Homo sapiens
Protein name: Embryonic growth/differentiation factor 1

Ligands in cell-cell communication lists:
1. FST (Follistatin): listed by OmniPath ligrecextra; stimulation
2. INHBA (Inhibin beta A chain): listed by OmniPath ligrecextra; inhibition
3. INHBB (Inhibin beta B chain): listed by OmniPath ligrecextra; inhibition
4. INHBC (Inhibin beta C chain): listed by OmniPath ligrecextra; inhibition
5. INHBE (Inhibin beta E chain): listed by OmniPath ligrecextra; inhibition
6. LEFTY1 (Left-right determination factor 1): listed by OmniPath ligrecextra; inhibition
7. LEFTY2 (Left-right determination factor 2): listed by OmniPath ligrecextra; inhibition